MNXR131704: reaction in the MetaNetX namespace

Reaction: 5,10-methylenetetrahydromethanopterin + hydrogen(.) = 5,6,7,8-tetrahydromethanopterin + formaldehyde
Not balanced or not checked.
EC numbers: 4.3

The same reaction in each source database:
- SABIO-RK 13044: Formaldehyde + 5,6,7,8-Tetrahydromethanopterin = Hydrogen + 5,10-Methylenetetrahydromethanopterin
